Pathway figure: Complement System and Alarmin HMGB1 Crosstalk: For Better or Worse
Paper: Complement System and Alarmin HMGB1 Crosstalk: For Better or Worse. Christine Gaboriaud, et al. Front Immunol. 2022;13:869720. PMC9095977, F3
Candidate Homo sapiens genes, from OCR of the figure and alias matching: CXCL12, CXCR4, AN, HMGB1, SON

Caption: HMGB1 functions depend on its localization/environment, oxidation state and its alarm signaling involves autocrine and paracrine amplification loops. (A) HMGB1 effects depend on its localization and oxidation state. Mainly located inside the nucleus, HMGB1 binds DNA and modulates nucleosome stability, thus regulating gene transcription. In the cytoplasm, it plays a role in autophagy. When actively or passively released outside cells, HMGB1 takes part in immunity, inflammation and cell differentiation. HMGB1 can stimulate immune cells (leukocytes, macrophages…). The HMGB1 redox state evolves in relation to its context. Fully reduced, HMGB1 binds to CXCL12 to promote cell recruitment and migration by activation of CXCR4 at the cell membrane. Or, by binding RAGE, it is internalized and it can promote autophagy, cell migration and cytokines synthesis. Through RAGE and TLRs signalization, disulfide HMGB1 induces inflammation and cytokines secretion. When fully oxidized, HMGB1 does not interact anymore with the receptors and may enhance immune tolerance. (B) HMGB1 amplifying feedback loop. Under different stimuli, a cell (macrophage, leukocyte, smooth muscle cell, …) can produce and secrete HMGB1 and its receptors directly or via the production of cytokines. Once HMGB1 is produced and released, a positive feedback loop is created to enhance its production at the protein level by the initial cell or by neighboring cells, hereby amplifying its effects. This is associated to the secretion of cytokines and other inflammatory molecules. (C) NF-κB mediated amplification of HMGB1 and its receptors. By interacting with RAGE and TLR receptors, HMGB1, often in complex with stimulating molecules, will activate the NF-κB pathway. This will induce the transcription of HMGB1, its receptors, and cytokines, leading to an amplification of the inflammatory response.
